Correlation network analysis between key transcription factors (TFs) responsive to cold stress in Anubias and genes from significantly up-regulated metabolic pathways (Phenylpropanoid biosynthesis and Valine, leucine and isoleucine degradation)
Integrative Physiological, Metabolomic and Transcriptomic Analyses Uncover the Mechanisms Underlying Differential Responses of Two Anubias Genotypes to Low-Temperature Stress. Yanyu Luo, et al. Biomolecules. 2025 Nov;15(11). PMC12650335, F9

Correlation network analysis between key transcription factors (TFs) responsive to cold stress in Anubias and genes from significantly up-regulated metabolic pathways (Phenylpropanoid biosynthesis and Valine, leucine and isoleucine degradation). Solid red lines indicate significant positive correlations between a TF and a gene, while blue dashed lines represent significant negative correlations
